Organism: Homo sapiens

Regulation collected from pathway and interaction resources:
1. MAP3K14 (Mitogen-activated protein kinase kinase kinase 14) acts on [this gene product] [PhosphoPoint, SPIKE; PMID 14743216, 17145710]
2. Signalling regulators without a cited paper, each activates [this gene product]: EIF5B, EIF6 [Wang]
3. MYC (Myc proto-oncogene protein) induces transcription of [this gene product] [DoRothEA-A, HTRI, HTRIdb, RegNetwork, TRED, DoRothEA confidence A; PMID 12695333]
4. Binding partners, no direction known: RIOX2 [DIP, HINT; PMID 24814345, 33961781]; RPL11 [HINT, Wang; PMID 33961781, 35271311]; RPL18 [HINT, Wang; PMID 23636399, 25901680, 25957688, 27665925, 29143818, 31080011, 31160784, 32268098, 32601485, 32669547, 32680882, 32687489, 33009412, 33479117, 35674491, 36259929, 36302773, 36909531, 37020024, 37410842, 37491604, 37992713, 38227611, 38383785, 38383789]; RPL36 [HINT, Wang; PMID 23636399, 25901680, 25957688, 27665925, 29143818, 31080011, 31160784, 32268098, 32601485, 32669547, 32680882, 32687489, 33009412, 33479117, 33961781, 35674491, 36259929, 36302773, 36909531, 37020024, 37410842, 37491604, 37992713, 38227611, 38383785, 38383789]; RPL4 [HINT, Wang; PMID 25957688, 27665925, 29143818, 31080011, 31160784, 32268098, 32601485, 32669547, 32680882, 32687489, 33479117, 35271311, 35674491, 36259929, 37020024, 37410842, 38383785]; UBB [InnateDB, Wang; PMID 24816145]

Intercellular roles and location: intracellular

Target: RPL27A
Identifier: P46776
Protein name: Large ribosomal subunit protein uL15